midecamycin
Rattus norvegicus, Comparative Toxicogenomics Database, MeSH C026483

Midecamycin results in decreased activity of protein:
- Abcb11, Abcc2 (PMID 15618715)
